AMP biosynthesis via de novo pathway in Oceanobacillus iheyensis (strain DSM 14371 / CIP 107618 / JCM 11309 / KCTC 3954 / HTE831)

Class: Purine metabolism

Sub-pathway: AMP from IMP
Step 1 of 2: Adenylosuccinate synthetase, gene purA (OB3453), UniProt Q8EKX9, EC 6.3.4.4
  IMP + L-aspartate + GTP = N(6)-(1,2-dicarboxyethyl)-AMP + GDP + phosphate + 2 H(+) [RHEA:15753]
  Cofactors: Mg(2+)
  Location: Cytoplasm
  Evidence for the pathway: by sequence model
